Glycolysis in Gloeobacter violaceus (strain ATCC 29082 / PCC 7421)

Class: Carbohydrate degradation

Sub-pathway: D-glyceraldehyde 3-phosphate and glycerone phosphate from D-glucose
Step 2 of 4: Glucose-6-phosphate isomerase, gene pgi (gll1692), UniProt Q7NJY9, EC 5.3.1.9
  alpha-D-glucose 6-phosphate = beta-D-fructose 6-phosphate [RHEA:11816]
  Location: Cytoplasm
  Evidence for the pathway: by sequence model

Sub-pathway: D-glyceraldehyde 3-phosphate from glycerone phosphate
Step 1 of 1: Triosephosphate isomerase, gene tpiA (gll1040), UniProt Q7NLT1, EC 5.3.1.1
  D-glyceraldehyde 3-phosphate = dihydroxyacetone phosphate [RHEA:18585]
  Location: Cytoplasm
  Evidence for the pathway: by sequence model

Sub-pathway: pyruvate from D-glyceraldehyde 3-phosphate
Step 2 of 5: Phosphoglycerate kinase, gene pgk (glr2313), UniProt Q7NI70, EC 2.7.2.3
  (2R)-3-phosphoglycerate + ATP = (2R)-3-phospho-glyceroyl phosphate + ADP [RHEA:14801]
  Location: Cytoplasm
  Evidence for the pathway: by sequence model
Step 3 of 5: 2,3-bisphosphoglycerate-dependent phosphoglycerate mutase 1, gene gpmA1 (gll1596), UniProt Q7NK82, EC 5.4.2.11
  (2R)-2-phosphoglycerate = (2R)-3-phosphoglycerate [RHEA:15901]
  Evidence for the pathway: by sequence model
Step 3 of 5: 2,3-bisphosphoglycerate-dependent phosphoglycerate mutase 2, gene gpmA2 (gll1875), UniProt Q7NJF7, EC 5.4.2.11
  (2R)-2-phosphoglycerate = (2R)-3-phosphoglycerate [RHEA:15901]
  Evidence for the pathway: by sequence model
Step 3 of 5: 2,3-bisphosphoglycerate-independent phosphoglycerate mutase, gene gpmI (gll0756), UniProt Q7NMK9, EC 5.4.2.12
  (2R)-2-phosphoglycerate = (2R)-3-phosphoglycerate [RHEA:15901]
  Cofactors: Mn(2+)
  Function: Catalyzes the interconversion of 2-phosphoglycerate and 3-phosphoglycerate.
  Evidence for the pathway: by sequence model
Step 4 of 5: Enolase, gene eno (gll2121), UniProt Q7NIR1, EC 4.2.1.11
  (2R)-2-phosphoglycerate = phosphoenolpyruvate + H2O [RHEA:10164]
  Cofactors: Mg(2+)
  Location: Cytoplasm. Secreted. Cell surface
  Function: Catalyzes the reversible conversion of 2-phosphoglycerate (2-PG) into phosphoenolpyruvate (PEP). It is essential for the degradation of carbohydrates via glycolysis.
  Evidence for the pathway: by sequence model
